# gga-miR-1467-5p

Organism: Gallus gallus
Source: miRTarBase
Content: experimentally tested microRNA to target interactions; genes are those of the organism named

Repressed targets with strong evidence (1):
- CTNNB1 (catenin beta 1): Immunohistochemistry, In situ hybridization, Luciferase reporter assay, qRT-PCR; PMID 24055276
